Pathway figure: Mechanisms Underlying Influence of Bioelectricity in Development
Paper: Mechanisms Underlying Influence of Bioelectricity in Development. Laura Faith George, et al. Front Cell Dev Biol. 2022;10:772230. PMC8883286, F3
Automatic matches of the figure's words to Homo sapiens gene names (unchecked): CDK1, CDK2, CDK4, CDK6

Caption: Schematic diagram of the role of ion channel function in cell cycle regulation. Ca2+/CaM regulates levels of CDK2, cyclin A, cyclin B, cyclin D, and cyclin E (A). Calcium further regulates the cell cycle through the store-operated calcium entry (SOCE) Pathway. SOCE is upregulated at the G1/S phase transition and downregulated at the G2/M phase transition (A). Potassium flux hyperpolarizes the cell, which helps drive calcium into the cell regulating calcium influence on the cell cycle (B). Chloride flux is required for the cell shrinkage that is necessary for mitosis and also regulates levels of p21 (C).
